Vitamin B6 (pyridoxine) biosynthesis in Lactiplantibacillus plantarum
Subsystem of Ankrah2021 - Genome scale metabolic model of Drosophila gut microbe Lactobacillus plantarum (BioModels MODEL2002040006), a genome-scale metabolic model of Lactiplantibacillus plantarum. It holds 4 reactions and 3 genes.

reaction | equation | compartment | EC | gene rule | PMID
Pyridoxamine kinase | ATP + Pyridoxamine => ADP + H+ + Pyridoxamine 5-phosphate | cytoplasm | 2.7.1.35 | LpDm1_1639 | -
PYDXNDH | NADP+ + Pyridoxine <=> H+ + NADPH + Pyridoxal | cytoplasm | 1.1.1.65 | LpDm1_1531 or LpDm1_1049 | -
Pyridoxal kinase | ATP + Pyridoxal => ADP + H+ + Pyridoxal 5-phosphate | cytoplasm | 2.7.1.35 | LpDm1_1639 | -
Pyridoxine kinase | ATP + Pyridoxine => ADP + H+ + Pyridoxine 5-phosphate | cytoplasm | 2.7.1.35 | LpDm1_1639 | -

Genes: LpDm1_1639, LpDm1_1531, LpDm1_1049